Target: GHR
Organism: Homo sapiens
Identifier: P10912
Protein name: Growth hormone receptor

Regulation collected from pathway and interaction resources:
1. GH1 (Somatotropin) activates GHR [BioGRID, CellCall, CellChatDB, CellPhoneDB, CellTalkDB, Cui2007, DIP, Fantom5, Guide2Pharma, HINT, HPMR, ICELLNET, InnateDB, IntAct, KEGG-MEDICUS, Lit-BM-17, REACH, Ramilowski2015, Reactome, SIGNOR, SPIKE, STRING, Wang, connectomeDB2020, iTALK, scConnect; PMID 7862673, 10551877, 31100495, 9571026, 26713839, 11851338, 1549776, 17500058, 1948064, 8943276, 9353194, 2387255, 21889455, 31279174, 24280222, 33312162, 1935820, 19927328, 23331499, 24243840, 2825030, 29145629, 3349036, 7691587, 9030599]
2. JAK2 (Tyrosine-protein kinase JAK2) activates GHR [BioGRID, Cui2007, HPRD, PhosphoNetworks, PhosphoPoint, PhosphoSite, SIGNOR, Wang, iPTMnet, phosphoELM; PMID 10502458, 21347402, 7540178, 8063815, 8647880, 9121492, 23071812]
3. SOCS2 (Suppressor of cytokine signaling 2) inhibits GHR [BioGRID, HINT, HPRD, InnateDB, Lit-BM-17, Wang; PMID 12135564, 28967904, 10585430, 16675548, 21980433]
4. IGF1R (Insulin-like growth factor 1 receptor) acts on GHR [Cellinker, InnateDB, NetworKIN; PMID 31100495, 25211187, 17570479]
5. PTPN11 (Tyrosine-protein phosphatase non-receptor type 11) inhibits GHR [BioGRID, HINT, HPRD, Wang; PMID 10976913, 9632636, 9442080]
6. CISH (Cytokine-inducible SH2-containing protein) inhibits GHR [HPRD, InnateDB, Wang; PMID 12586763, 10585430]
7. GH2 (Growth hormone variant) activates GHR [CellCall, CellPhoneDB, CellTalkDB, Fantom5, Guide2Pharma, HPRD, ICELLNET, KEGG-MEDICUS, Ramilowski2015, Wang, connectomeDB2020, iTALK, scConnect; PMID 1955498, 2387255]
8. PTPRB (Receptor-type tyrosine-protein phosphatase beta) inhibits GHR [DOMINO, HINT, IntAct, Lit-BM-17, SIGNOR, SPIKE; PMID 12907755, 19167335]
9. CSH1 (Chorionic somatomammotropin hormone 1) activates GHR [KEGG, SPIKE, Wang; PMID 17145710]
10. CSHL1 (Chorionic somatomammotropin hormone-like 1) acts on GHR [CellTalkDB, Fantom5, STRING, iTALK; PMID 32196115]
11. DUSP7 (Dual specificity protein phosphatase 7) inhibits GHR [DOMINO, Lit-BM-17, SIGNOR, SPIKE; PMID 12907755]
12. EPHA4 (Ephrin type-A receptor 4) activates GHR [SIGNOR; PMID 28686668]
13. HNF4A (Hepatocyte nuclear factor 4-alpha) acts on GHR [SPIKE; PMID 17991764]
14. JAK1 (Tyrosine-protein kinase JAK1) acts on GHR [HPRD, PhosphoPoint; PMID 10502458]
15. NFYA+NFYB+NFYC complex inhibits GHR [SPIKE; PMID 12529387]
16. PTPN1 (Tyrosine-protein phosphatase non-receptor type 1) inhibits GHR [DEPOD, DOMINO, IntAct, Lit-BM-17, SIGNOR, SPIKE; PMID 12907755]
17. PTPN2 (Tyrosine-protein phosphatase non-receptor type 2) inhibits GHR [DOMINO, HPRD, IntAct, Lit-BM-17, SIGNOR, SPIKE; PMID 12907755]
18. PTPN3 (Tyrosine-protein phosphatase non-receptor type 3) inhibits GHR [DEPOD, DOMINO, IntAct, Lit-BM-17, SIGNOR, SPIKE; PMID 12907755]
19. PTPN6 (Tyrosine-protein phosphatase non-receptor type 6) inhibits GHR [HPRD, Wang; PMID 9632636]
20. PTPN9 (Tyrosine-protein phosphatase non-receptor type 9) inhibits GHR [DOMINO, Lit-BM-17, SIGNOR, SPIKE; PMID 12907755]
21. PTPRH (Receptor-type tyrosine-protein phosphatase H) inhibits GHR [IntAct, Lit-BM-17, SIGNOR; PMID 12907755]
22. SOCS1 (Suppressor of cytokine signaling 1) inhibits GHR [HPRD, Wang; PMID 10585430]
23. SOCS3 (Suppressor of cytokine signaling 3) inhibits GHR [HPRD, Wang; PMID 10585430]
24. STAT3 (Signal transducer and activator of transcription 3) activates GHR [HPRD, Wang; PMID 8923468]
25. STAT5A (Signal transducer and activator of transcription 5A) activates GHR [HPRD, Wang; PMID 8702683]
26. TYK2 (Non-receptor tyrosine-protein kinase TYK2) acts on GHR [HPRD, PhosphoPoint; PMID 10502458]
27. Signalling regulators without a cited paper, each inhibits GHR: CBL, CBLB, CBLC, HES1, SOCS4, SOCS5, SOCS7 [Wang]; INPP5J [Cui2007, Wang]
28. Signalling regulators without a cited paper, each activates GHR: CSF3, EPO, LEP, PRL, THPO [KEGG-MEDICUS]; ERCC8 [KEGG]; TFF1, TFF2, TFF3 [Wang]
29. HNF4A (Hepatocyte nuclear factor 4-alpha) induces transcription of GHR [ExTRI, PAZAR, ReMap, TFe, DoRothEA confidence A; PMID 11376119, 15171724, 17991764]
30. AR (Androgen receptor) regulates transcription of GHR [ARACNe-GTEx, HTRIdb, ReMap, DoRothEA confidence C; PMID 20610535]
31. FOXP3 (Forkhead box protein P3) regulates transcription of GHR [HTRIdb; PMID 20554955]
32. HIF1A (Hypoxia-inducible factor 1-alpha) induces transcription of GHR [ExTRI, NTNU.Curated, ReMap, DoRothEA confidence D; PMID 21386799]
33. POU1F1 (Pituitary-specific positive transcription factor 1) induces transcription of GHR [ExTRI, HOCOMOCO, TRRUST, DoRothEA confidence A; PMID 7529501]
34. Transcription factors without a cited paper, each regulates transcription of GHR: TP53 [IntAct, PAZAR, DoRothEA confidence A]
35. Dephosphorylation at Tyr332 by PTPN1 [DEPOD, SIGNOR; PMID 12907755]; PTPN2 [SIGNOR; PMID 12907755]
36. Phosphorylation at Tyr332 by JAK2 [KEA, PhosphoNetworks, phosphoELM; PMID 9121492]; PTPN1 [SIGNOR; PMID 12907755]; PTPN2 [SIGNOR; PMID 12907755]
37. Dephosphorylation at Tyr487 by PTPN1 [DEPOD, SIGNOR; PMID 12907755]; PTPN2 [SIGNOR; PMID 12907755]
38. Phosphorylation at Tyr487 by JAK2 [KEA, PhosphoNetworks, phosphoELM; PMID 9121492]; PTPN1 [SIGNOR; PMID 12907755]; PTPN2 [SIGNOR; PMID 12907755]
39. Dephosphorylation at Tyr534 by PTPN1 [SIGNOR; PMID 12907755]; PTPN3 [DEPOD, SIGNOR; PMID 12907755]; PTPN2 [SIGNOR; PMID 12907755]
40. Phosphorylation at Tyr534 by JAK2 [KEA; PMID 8647880, 9121492]; PTPN1 [SIGNOR; PMID 12907755]; PTPN3 [SIGNOR; PMID 12907755]; PTPN2 [SIGNOR; PMID 12907755]
41. Dephosphorylation at Tyr566 by PTPN1 [SIGNOR; PMID 12907755]; PTPN2 [SIGNOR; PMID 12907755]
42. Phosphorylation at Tyr566 by JAK2 [KEA, PhosphoNetworks; PMID 8647880, 9121492]; PTPN1 [SIGNOR; PMID 12907755]; PTPN2 [SIGNOR; PMID 12907755]
43. Phosphorylation at Tyr627 by JAK2 [KEA; PMID 8647880, 9121492]
44. Binding partners, no direction known: BTRC [BioGRID, HINT; PMID 22034227, 17500058, 23607312]; CRK [DOMINO, SPIKE; PMID 17474147]; GHR [HINT, HPRD, MPPI; PMID 11851338, 1549776, 16116438, 1948064, 29571748, 8943276, 9442080]; GRB10 [HPRD, Wang; PMID 9632636]; GRB2 [HINT, HPRD, Lit-BM-17; PMID 9632636, 17474147]; NCK1 [DOMINO, Lit-BM-17, SPIKE; PMID 17474147, 25241761]; NCOA6 [HPRD, SPIKE; PMID 10567404, 17145710]; PSAP [DOMINO, SPIKE; PMID 12907755]; STAT5B [BioGRID, HPRD, Lit-BM-17, Wang; PMID 8923468, 25241761]

Intercellular roles and location: adhesion, cell adhesion, cell surface, extracellular, intracellular, ligand, plasma membrane, plasma membrane transmembrane, receptor, secreted, transmembrane, transmembrane predicted
NetPath pathways: Androgen receptor (AR)
SignaLink pathways: JAK/STAT; Nuclear hormone receptor